Compound: 2-Hydroxyethanesulfonate
KEGG compound C05123
Also called: 2-Hydroxyethanesulfonic acid; 2-Hydroxyethane-1-sulfonic acid; Isethionic acid; Isethionate

Properties
  Formula: C2H6O4S
  Exact mass: 125.9987
  Mol weight: 126.13

Reactions
  Sulfoacetaldehyde + NADPH + H+ <=> 2-Hydroxyethanesulfonate + NADP+ (R02600, EC 1.1.1.313)
  2-Hydroxyethanesulfonate + 2 Ferricytochrome c <=> Sulfoacetaldehyde + 2 Ferrocytochrome c + 2 H+ (R06981, EC 1.1.2.-)
  2-Hydroxyethanesulfonate <=> Acetaldehyde + Sulfite (R12763, EC 4.4.1.38)
  2-Hydroxyethanesulfonate + NAD+ <=> Sulfoacetaldehyde + NADH + H+ (R13009, EC 1.1.1.433)

Pathways
  Taurine and hypotaurine metabolism (map00430)
  Sulfoquinovose metabolism (map00566)
  Metabolic pathways (map01100)

Modules
  Sulfoquinovose degradation, beta-sulfoquinovose => isethionate (M01052)

Cross-references
  CAS: 107-36-8
  PubChem: 7545
  ChEBI: 1157
  PDB-CCD: 8X3[PDBj]
  J-GLOBAL: J5.057A
